YBX1P2 (Homo sapiens): relations recorded in Comparative Toxicogenomics Database

YBX1P2 is affected by (-)-epigallocatechin 3-gallate [PMID 22079256]; cadmium atom [PMID 24376830]; chloropicrin [PMID 26352163, 28476498]; paracetamol [PMID 22230336]; potassium chromate [PMID 22079256].